Reaction class: C1c-C6a:C1b+C1c+*-*+*+O6a:O1a-O6a
KEGG reaction class RC01792 (atom-type changes at the reaction centre, the different atoms and the matched atoms)

Substrate-product pairs
* Formate / D-Ribulose 5-phosphate

Reactions
* D-Ribulose 5-phosphate <=> L-3,4-Dihydroxybutan-2-one 4-phosphate + Formate (R07281)

Orthologs
* 3,4-dihydroxy 2-butanone 4-phosphate synthase [EC:4.1.99.12] (K02858)
* 3,4-dihydroxy 2-butanone 4-phosphate synthase / GTP cyclohydrolase II [EC:4.1.99.12 3.5.4.25] (K14652)
